Organism: Shewanella sp. (strain ANA-3)

Member: 3-hydroxydecanoyl-[acyl-carrier-protein] dehydratase, gene fabA (Shewana3_1606), UniProt A0KVM1, EC 4.2.1.59, 5.3.3.14
  a (3R)-hydroxyacyl-[ACP] = a (2E)-enoyl-[ACP] + H2O [RHEA:13097]
  (3R)-hydroxydecanoyl-[ACP] = (2E)-decenoyl-[ACP] + H2O [RHEA:41860]
  (2E)-decenoyl-[ACP] = (3Z)-decenoyl-[ACP] [RHEA:23568]
  Location: Cytoplasm
  Function: Necessary for the introduction of cis unsaturation into fatty acids. Catalyzes the dehydration of (3R)-3-hydroxydecanoyl-ACP to E-(2)-decenoyl-ACP and then its isomerization to Z-(3)-decenoyl-ACP. Can catalyze the dehydratase reaction for beta-hydroxyacyl-ACPs with saturated chain lengths up to 16:0, being most active on intermediate chain length.
  Evidence for the pathway: by sequence model

Pathway: fatty acid biosynthesis (lipid metabolism) in Shewanella sp. (strain ANA-3).
